A KEGG ortholog group

## Reactions catalysed
* ATP + 2-[(2-Aminoethylcarbamoyl)methyl]-2-hydroxybutanedioate + L-2,3-Diaminopropanoate <=> AMP + Diphosphate + 2-[(L-Alanin-3-ylcarbamoyl)methyl]-3-(2-aminoethylcarbamoyl)-2-hydroxypropanoate (R12311)
* N-Citryl-ethanolamine + ATP + L-2,4-Diaminobutanoate <=> Diaminobutyryl-citryl-ethanolamine + Diphosphate + AMP (R13578)

## Pathways
* Biosynthesis of various siderophores (map00975)
* Metabolic pathways (map01100)
* Biosynthesis of secondary metabolites (map01110)

## Modules
* Staphyloferrin B biosynthesis, L-serine => staphyloferrin B (M00875)
* Achromobactin biosynthesis, serine + citrate => achromobactin (M01058)

## Functional classification
* Enzymes > 6. Ligases > 6.3  Forming carbon-nitrogen bonds > 6.3.2  Acid-D-amino-acid ligases (peptide synthases) > 6.3.2.55  2-[(L-alanin-3-ylcarbamoyl)methyl]-3-(2-aminoethylcarbamoyl)-2-hydroxypropanoate synthase

This ortholog is 2-[(L-alanin-3-ylcarbamoyl)methyl]-3-(2-aminoethylcarbamoyl)-2-hydroxypropanoate/diaminobutyryl-citryl-ethanolamine synthase.
KEGG ortholog K23374
Symbol: sbnF, acsC
EC: 6.3.2.55, 6.3.2.-

## Cross-references
* COG: COG4264

## References
* Dale SE et al. Role of siderophore biosynthesis in virulence of Staphylococcus aureus: identification and characterization of genes involved in production of a siderophore. Infect Immun 72:29-37 (2004) doi:10.1128/IAI.72.1.29-37.2004
* Cheung J et al. Molecular characterization of staphyloferrin B biosynthesis in Staphylococcus aureus. Mol Microbiol 74:594-608 (2009) doi:10.1111/j.1365-2958.2009.06880.x
* Berti AD and Thomas MG. Analysis of achromobactin biosynthesis by Pseudomonas syringae pv. syringae  B728a. J Bacteriol 191:4594-604 (2009) doi:10.1128/JB.00457-09
